Pathway figure: Perspectives of CRISPR/Cas-mediated cis-engineering in horticulture: unlocking the neglected potential for crop improvement
Paper: Perspectives of CRISPR/Cas-mediated cis-engineering in horticulture: unlocking the neglected potential for crop improvement. Qiang Li, et al. Hortic Res. 2020;7:36. PMC7072075, F2
Candidate Homo sapiens genes, from OCR of the figure and alias matching: EEF1B2P2, BHLHE22, FUT3, BPIFA4P, TGM2, MYB, TF

Caption: a CRISPR/Cas-mediated point mutations can be achieved by base editor or HDR-mediated CRE swapping. In some Capsicum species, a mutated W-box in the MYB31 promoter is not recognized by the activator WRKY9. Base editor and CRE swapping can change the motif TTGGC to W-box (TTGAC), which can be bound by WRKY9, resulting in increased expression of MYB31 and higher pungency level. b The R6 motif insertion mediated by HDR confers trans-regulation by flavonoid-related MYBs, which can bind the R6-containing promoters of the genes encoding enzymes of the anthocyanin biosynthetic pathway, resulting in enhanced expression of these genes and higher anthocyanin levels. CRE, cis-regulatory element; F3′5′H, flavonoid 3′5′-hydroxylase.
